Text mining of the figure suggests these Homo sapiens genes: CKAP2, P4HB, SH3BP4, UBE2L3, LBR, ARHGEF2, YWHAG, NCAPD2, TP53BP2, TP53, AKAP13, PTPN14, PARK7, SNRNP70, HSPD1, ACTN4, CCT4, G6PD, RPLP2, HSPA9
Text mining of the figure suggests these Mus musculus genes: Ckap2, P4hb, Sh3bp4, Ube2l3, Lbr, Arhgef2, Ywhag, Ncapd2, Akap13, Ptpn14, Park7, H3, Snrnp70, Hspd1, Actn4, Cct4, Rplp2, Hspa9, thd

Caption: Proteins with significant differential expression regulate a network of cell-to-cell signaling and interaction, cellular growth and proliferation, as well as cellular development. Red shading: upregulated in VHL-mut RCC; green shading: downregulated in VHL-mut RCC. Protein–protein interactions from the network diagram are represented by single lines and proteins/compounds that regulate another protein are indicated by arrows. Solid or dashed lines indicate direct or indirect interactions, respectively. The various shapes represent different protein functions.
Paper: Proteomic Analysis of Signaling Network Regulation in Renal Cell Carcinomas with Differential Hypoxia-Inducible Factor-2α Expression. Lokesh Dalasanur Nagaprashantha, et al. PLoS One. 2013;8(8):e71654. PMC3733962, F1
Pathway figure: Proteomic Analysis of Signaling Network Regulation in Renal Cell Carcinomas with Differential Hypoxia-Inducible Factor-2A Expression
